Enzyme: 3-deoxy-2-octulosonidase
EC 3.2.1.124
Class: Hydrolases > Glycosylases > Glycosidases, i.e. enzymes that hydrolyse O- and S-glycosyl compounds
Systematic name: capsular-polysaccharide 3-deoxy-D-manno-2-octulosonohydrolase
Also called: 2-keto-3-deoxyoctonate hydrolase; octulosylono hydrolase; octulofuranosylono hydrolase; octulopyranosylonohydrolase

Reaction:
- Endohydrolysis of the beta-ketopyranosidic linkages of 3-deoxy-D-manno-2-octulosonate in capsular polysaccharides

Comment:
- The enzyme from a bacteriophage catalyses the depolymerization of capsular polysaccharides containing 3-deoxy-2-octulosonide in the cell wall of Escherichia coli.

History:
- EC 3.2.1.124 created 1989

References:
- Altmann F et al. A bacteriophage-associated glycanase cleaving beta-pyranosidic linkages of 3-deoxy-D-manno-2-octulosonic acid (KDO). Biochem Biophys Res Commun 136:329-35 (1986) PMID:3707579
